Reaction: an L-alpha-amino acid (MNXM381) + 5-oxo-L-proline (MNXM722719) = (5-L-Glutamyl)-L-amino acid (MNXM730665)
Not balanced or not checked.
Compounds:
- an L-alpha-amino acid (MNXM381; chebi:59869), C2H4NO2*, charge 0, SMILES [*][C@H]([NH3+])C(=O)[O-]
- 5-oxo-L-proline (MNXM722719; chebi:58402), C5H6NO3, charge -1, SMILES O=C1CC[C@@H](C(=O)[O-])N1
- (5-L-Glutamyl)-L-amino acid (MNXM730665; seedM:cpd12381), C7H10N2O5*, charge -1, SMILES [*][C@H](NC(=O)CC[C@H]([NH3+])C(=O)[O-])C(=O)[O-]

The same reaction in each source database:
- ModelSEED: (5-L-Glutamyl)-L-amino acid = 5-Oxoproline + L-Amino acid

Names: (5-L-Glutamyl)-L-amino-acid 5-glutamyltransferase (cyclizing); R03749
EC numbers: 2.3.2.4 (Transferred entry: 4.3.2.9)
Source identifiers: ModelSEED rxn06472
MetaNetX MNXR151822
